# NEUROD4 (neuronal differentiation 4)

Organism: Homo sapiens
Source: CollecTRI2
Regulator class: DNA-binding transcription factor
Content: signed links from curated resources and from text mining of abstracts (ExTRI2); counts in brackets are statements of an increase or a decrease

Activated targets (2):
- NEUROG2 (neurogenin 2): ExTRI2; PMID 18160702
- VSX2 (visual system homeobox 2): ExTRI2; PMID 11262232

Repressed targets (3):
- GPX4 (glutathione peroxidase 4): ExTRI2; PMID 37582760
- HEY2 (hes related family bHLH transcription factor with YRPW motif 2): ExTRI2; PMID 11160397
- SLC7A11 (solute carrier family 7 member 11): ExTRI2; PMID 37582760
